MNXR148522: Phosphatidylserine 1-acylhydrolase

Reaction: ps_BS + H2O = 2-Acyl-sn-glycero-3-phosphoserine + Carboxylic acid
Not balanced or not checked.
Compounds:
- ps_BS (MNXM1108037; seedM:cpd11455), C8H11NO10P*2, charge -1, SMILES [*]C(=O)OCC(COP(=O)([O-])OC[C@H]([NH3+])C(=O)[O-])OC([*])=O
- H2O (WATER; mnx:WATER), H2O, charge 0, SMILES [H]O[H]
- 2-Acyl-sn-glycero-3-phosphoserine (MNXM727594; seedM:cpd03558), C7H12NO9P*, charge -1, SMILES [*]C(=O)O[C@H](CO)COP(=O)([O-])OC[C@@H]([NH3+])C(=O)[O-]
- Carboxylic acid (MNXM739620; seedM:cpd00049), CHO2*, charge 0, SMILES [*]C(=O)O[H]
EC numbers: 3.1.1.32 (phospholipase A1)

The same reaction in each source database:
- ModelSEED rxn06562 (Phosphatidylserine 1-acylhydrolase; R04034): H2O + ps_BS = Carboxylic acid + H+ + 2-Acyl-sn-glycero-3-phosphoserine
